Candidate Homo sapiens genes, from OCR of the figure and alias matching: CASR, ORAI1, NFAT5, SGK1, STIM1

Caption: Mg2+ and Gd3+ interfere with phosphate-induced SOCE upregulation by the activation of CaSR in megakaryocytes—a schematic representation. In megakaryocytes, the phosphate donor ß-glycerophosphate upregulates NFAT5 and SGK1 expression, which leads to the degradation of the NFκB inhibitory protein IκB with subsequent nuclear translocation of NFκB and NFκB-dependent transcription of ORAI1 and STIM1. CaSR can be activated by cations such as Mg2+ and Gd3+ and inhibits phosphate-induced SOCE enhancement, at least partially, via the downregulation of the signaling pathway. CaSR, calcium-sensing receptor; ER, endoplasmic reticulum.
Paper: Effect of MgCl2 and GdCl3 on ORAI1 Expression and Store-Operated Ca2+ Entry in Megakaryocytes. Kuo Zhou, et al. Int J Mol Sci. 2021 Apr;22(7):3292. PMC8036595, F7
Pathway figure: Mg2+ and Gd3+ interfere with phosphate-induced SOCE upregulation by the activation of CaSR in megakaryocytes—a schematic representation
